Pathway figure: Metabolic pathway reconstructions of Pi-disease and Pn-disease
Paper: Population-Genomic Insights into Variation in Prevotella intermedia and Prevotella nigrescens Isolates and Its Association with Periodontal Disease. Yifei Zhang, et al. Front Cell Infect Microbiol. 2017;7:409. PMC5613308, F4

Caption: (A) Metabolic pathway reconstructions of Pi-disease and Pn-disease. Pipelines colored in orange represent the common pathways shared by both samples. The pipelines colored in purple and green represent the specific pathway in Pi-disease and Pn-disease, respectively; (B) Metabolic pathway reconstructions of Pi-health and Pn-health. Pipelines colored in pink represent the common pathways shared by both samples; no specific pathway was seen in Pi-health or Pn-health.
